Regulon: CzrA regulon
Organism: Dorea longicatena DSM 13814
Source: RegPrecise 3
Regulator type: Transcription factor
Regulation mode: repressor
Size: 3 genes in 1 operons
Method: comparative genomics reconstruction; positions are relative to the first gene's start codon
Biological process: Zinc resistance; Nickel resistance; Copper resistance; Cobalt resistance; Cadmium resistance
Effector: Zinc ion, (Zn2+); Silver ion, (Ag+); Nickel ion, (Ni2+); Copper ion, (Cu2+); Cobalt ion, (Co2+); Cadmium, ion (Cd2+)
Regulator family: ArsR
Regulator locus tag: DORLON_02325
Regulog: CzrA - Clostridia-3

Regulated operons:
Operon PF00403-cadA-czrA
  Site: CATATGAATAACTGTTCATATA at -62 (score 7.3)
  PF00403 (DORLON_02327): Heavy-metal-associated domain
  cadA (DORLON_02326): Lead, cadmium, zinc and mercury transporting ATPase (EC 3.6.3.3) (EC 3.6.3.5); Copper-translocating P-type ATPase (EC 3.6.3.4)
  czrA (DORLON_02325): Cadmium-dependent transcriptuin regulator, ArsR family
